Protein: Pip4p1 (phosphatidylinositol-4,5-bisphosphate 4-phosphatase 1)
Species: Mus musculus
Database: PhosphoSitePlus regulatory sites
Protein type: EC 3.1.3.78; Hydrolase; Membrane protein, integral; Membrane protein, multi-pass
UniProt: Q3TWL2

Modified sites with a known effect (2):
- S76 phosphorylation: GEDPPPYsPLTSPDS | domain Tmemb_55A | function: intracellular localization | PMID 31329883
- S169 phosphorylation: PVHPGPLsPEPQPMG | domain Tmemb_55A | function: intracellular localization | PMID 31329883
